EC 3.5.3.7: guanidinobutyrase (BRENDA)
Reaction: 4-Guanidinobutanoate + H2O = 4-aminobutanoate + Urea
Class: Hydrolases > Acting on carbon-nitrogen bonds, other than peptide bonds > In linear amidines
Synonyms: More, gamma-guanidobutyrase, 4-guanidinobutyrate amidinobutyrase, gamma-guanidinobutyrate amidinohydrolase, G-Base, GBH, guanidinobutyrate ureahydrolase, tench liver isoenzyme II, Zn2+-guanidinobutyrase, GBase, guanidinobutyrase, GbuA, GBU1, 4-guanidinobutyrase
BRENDA pathways: arginine metabolism; urea cycle
KEGG pathways: Arginine and proline metabolism; Biosynthesis of secondary metabolites
MetaCyc pathways: L-Ndelta-acetylornithine biosynthesis; L-arginine degradation I (arginase pathway); L-arginine degradation IX (arginine:pyruvate transaminase pathway); L-arginine degradation VI (arginase 2 pathway); L-arginine degradation VII (arginase 3 pathway); L-arginine degradation VIII (arginine oxidase pathway); L-arginine degradation X (arginine monooxygenase pathway); L-arginine degradation XI; L-arginine degradation XII; L-citrulline biosynthesis; canavanine degradation; putrescine biosynthesis III; urea cycle

Yorifuji, T.; Sugai, I.; Matsumoto, H.; Tabuchi, A. Characterization of 3-guanidinopropionate amidinohydrolase from Pseudomonas aeruginosa and a comparative study with 4-guanidinobutyrate amidinohydrolase from another Pseudomonas (1982), Agric. Biol. Chem., 46, 1361-1367.
Organisms: Pseudomonas fluorescens, Pseudomonas sp., Pseudomonas sp. ATCC 14676, Pseudomonas putida
Protein: P2 (ATCC 25571) [Pseudomonas putida]
Natural substrates and products: 4-Guanidinobutyrate + H2O -> 4-Aminobutyrate + urea [Pseudomonas fluorescens, Pseudomonas sp., Pseudomonas putida, Pseudomonas sp. ATCC 14676]
Metals and ions: Mn2+ [Pseudomonas fluorescens, Pseudomonas putida]; Mn2+ (absolute requirement) [Pseudomonas sp.]
Activators (+): 3-Amino-1-propanol (5 mM, relative activity 113%) [Pseudomonas sp.]; DL-lactate (5 mM, relative activity 106%) [Pseudomonas sp.]; fumarate (5 mM, relative activity 101%) [Pseudomonas sp.]; Guanidinoacetate (5 mM, relative activity 104%) [Pseudomonas sp.]; Maleate (5 mM, relative activity 104%) [Pseudomonas sp.]; n-butylamine (5 mM, relative activity 118%) [Pseudomonas sp.]; n-Propylamine (5 mM, relative activity 121%) [Pseudomonas sp.]; succinate (5 mM, relative activity 103%) [Pseudomonas sp.]
Inhibitors (-): 4-aminobutyrate [Pseudomonas sp.]; n-Butyrate (competitive inhibition) [Pseudomonas sp.]; propionate (competitive inhibition) [Pseudomonas sp.]; trans-crotonate [Pseudomonas sp.]
Subunits: hexamer (6 * 36000, SDS-PAGE) [Pseudomonas sp.]
Molecular weight: 36000 Da (6 * 36000, SDS-PAGE) [Pseudomonas sp.]; 178000 Da [Pseudomonas putida]; 180000-186000 Da [Pseudomonas sp.]; 190000 Da [Pseudomonas putida]
pH optimum: 10 [Pseudomonas sp., Pseudomonas putida]

Yorifuji, T.; Sugai, I. 3-Guanidinopropionate amidinohydrolase and 4-guanidinobutyrate amidinohydrolase of Pseudomonas aeruginosa strain PAO1 (1978), Agric. Biol. Chem., 42, 1789-1790.
Organisms: Pseudomonas aeruginosa, Pseudomonas aeruginosa PAO1(ATTC 15692), Pseudomonas fluorescens, Raja clavata, Pseudomonas aeruginosa PAO 1
Protein: PAO1(ATTC 15692) [Pseudomonas aeruginosa, Pseudomonas aeruginosa PAO1(ATTC 15692)]; ray [Raja clavata]
Natural substrates and products: 4-Guanidinobutyrate + H2O -> 4-Aminobutyrate + urea [Pseudomonas fluorescens, Pseudomonas aeruginosa, Raja clavata, Pseudomonas aeruginosa PAO1(ATTC 15692), Pseudomonas aeruginosa PAO 1]
Substrates and products: guanidinoacetate, creatine, N-amidinoalanine, L-arginine and guanidine are no substrates [Pseudomonas aeruginosa, Pseudomonas aeruginosa PAO1(ATTC 15692), Pseudomonas aeruginosa PAO 1]
Specific activity: 135.7 µmol/min/mg (purified enzyme) [Pseudomonas aeruginosa]
Storage: 4°C, unstable on storage, activity lost after 48 h, partially restored by incubation with Mn2+ [Pseudomonas aeruginosa]

Yorifuji, T.; Kobayashi, T.; Tabuchi, A.; Shiritani, Y.; Yonaha, K. Distribution of amidinohydrolases among Pseudomonas and comparative studies of some purified enzymes by one-dimensional peptide mapping (1983), Agric. Biol. Chem., 47, 2825-2830.
Organisms: Pseudomonas aeruginosa, Pseudomonas aeruginosa PAO1(ATTC 15692), Pseudomonas fluorescens, Pseudomonas putida, Pseudomonas sp., Pseudomonas sp. ATCC 14676, Pseudomonas aeruginosa PAO 1
Protein: PAO1(ATTC 15692) [Pseudomonas aeruginosa, Pseudomonas aeruginosa PAO1(ATTC 15692)]; ATCC 13525 [Pseudomonas fluorescens]; P2 (ATCC 25571) [Pseudomonas putida]
Natural substrates and products: 4-Guanidinobutyrate + H2O -> 4-Aminobutyrate + urea [Pseudomonas fluorescens, Pseudomonas aeruginosa, Pseudomonas sp., Pseudomonas putida, Pseudomonas aeruginosa PAO1(ATTC 15692), Pseudomonas sp. ATCC 14676, Pseudomonas aeruginosa PAO 1]
Activators (+): L-arginine (induced by) [Pseudomonas sp.]; L-arginine (strain PAO1 not induced) [Pseudomonas aeruginosa]
Specific activity: 287 µmol/min/mg [Pseudomonas sp.]; 910 µmol/min/mg (PAO1, purified enzyme) [Pseudomonas aeruginosa]
Subunits: hexamer (6 * 35000, SDS-PAGE) [Pseudomonas sp.]
Molecular weight: 35000 Da (6 * 35000, SDS-PAGE) [Pseudomonas sp.]

Yorifuji, T.; Shiritani, Y. Gratuitous induction of two omega-guanidino acid amidinohydrolases in Pseudomonas sp. ATCC 14676 by taurocyamine and 3-guanidinopropionate (1982), Agric. Biol. Chem., 46, 317-318.
Organisms: Pseudomonas fluorescens, Pseudomonas sp., Pseudomonas sp. ATCC 14676
Natural substrates and products: 4-Guanidinobutyrate + H2O -> 4-Aminobutyrate + urea [Pseudomonas fluorescens, Pseudomonas sp., Pseudomonas sp. ATCC 14676]
Substrates and products: taurocyamine and 3-guanidinopropionate are inducers, but no substrates [Pseudomonas sp., Pseudomonas sp. ATCC 14676]
Activators (+): 3-guanidinopropionate (induced by) [Pseudomonas sp.]; Taurocyamine [Pseudomonas fluorescens]; Taurocyamine (induced by, but no substrate) [Pseudomonas sp.]

Yorifuji, T.; Shiritani, Y.; Eguchi, S.; Yonaha, K. Taurocyamine-utilizing mutants from a wild-type strain of Pseudomonas (1983), J. Appl. Biochem., 5, 375-381.
Organisms: Pseudomonas fluorescens
Protein: mutant U2-3-3
Natural substrates and products: 4-Guanidinobutyrate + H2O -> 4-Aminobutyrate + urea
Substrates and products: taurocyamine + H2O -> taurine + urea (strain U2-3-3 is a taurocyamine utilizing mutant)
Activators (+): Taurocyamine (strain U2-3-3, altered guanidinobutyrase able to use taurocyamine as substrate)

Mora, J.; Tarrab, R.; Martuscelli, J.; Soberom, G. Characteristics of arginases from ureotelic and non-ureotelic animals (1965), Biochem. J., 96, 588-594.
Organisms: Ambystoma mexicanum, Crotalus sp., Gallus sp., Gopherus sp., Kinosternon sp., Pseudemys sp., Iguania, Streptomyces griseus, no activity in Neurospora crassa, no activity in Neurospora crassa 74A, Rana sp.
Protein: axolotl, non-metamorphosed [Ambystoma mexicanum]; rattlesnake [Crotalus sp.]; chicken [Gallus sp.]; turtle [Gopherus sp., Kinosternon sp., Pseudemys sp.]; 74A [no activity in Neurospora crassa, no activity in Neurospora crassa 74A]; frog [Rana sp.]
Natural substrates and products: 4-Guanidinobutyrate + H2O -> 4-Aminobutyrate + urea [Ambystoma mexicanum, Streptomyces griseus, Rana sp., Gallus sp., Iguania, Pseudemys sp., Kinosternon sp., Gopherus sp., Crotalus sp.]
Substrates and products: 3-guanidinopropinonate + H2O -> 3-aminopropanoate + urea [Gallus sp.]
Metals and ions: Mn2+ [Streptomyces griseus, Iguania]; Mn2+ (activated by) [Gallus sp.]
Source tissue: kidney [Gallus sp.]; liver [Gallus sp., Iguania, Crotalus sp.]
Molecular weight: 252000 Da (sucrose density gradient analysis) [Iguania]
pH optimum: 9.5 [Streptomyces griseus, Gallus sp., Iguania]

Van Thoai, N.; Thome-Beau, F.; Olomucki, A. Induction et specificite des enzymes de la nouvelle voie catabolique de l'arginine (1966), Biochim. Biophys. Acta, 115, 73-80.
Organisms: Streptomyces griseus
Natural substrates and products: 4-Guanidinobutyrate + H2O -> 4-Aminobutyrate + urea
Substrates and products: L-arginine, D-arginine, gamma-guanidinobutyramide, guanidinoacetate, beta-guanidinopropionate, delta-guanidinovalerate, agmatine, guanidinobutane, streptomycine and streptidine are no substrates

Chou, C.S.; Rodwell, V.W. Metabolism of basic amino acids in Pseudomonas putida gamma-guanidinobutyrate amidinohydrolase (1972), J. Biol. Chem., 247, 4486-4490.
Organisms: Gallus sp., Helix pomatia, Iguania, Penicillium roqueforti, Pseudomonas fluorescens, Streptomyces griseus, Pseudomonas putida, Raja clavata
Protein: chicken [Gallus sp.]; snail [Helix pomatia]; P2 (ATCC 25571) [Pseudomonas putida]; ray [Raja clavata]
Natural substrates and products: 4-Guanidinobutyrate + H2O -> 4-Aminobutyrate + urea [Pseudomonas fluorescens, Pseudomonas putida, Streptomyces griseus, Helix pomatia, Penicillium roqueforti, Gallus sp., Iguania, Raja clavata]
Substrates and products: 5-guanidinovalerate + H2O -> 5-aminopentanoate + urea [Pseudomonas fluorescens, Pseudomonas putida]; 6-guanidinocaproate + H2O -> 6-aminohexanoate + urea [Pseudomonas fluorescens, Pseudomonas putida]; guanidinoacetate, beta-guanidinopropionate, L-alpha-amino-gamma-guanidinobutyrate, L-arginine, D-arginine, L-homoarginine and agmatine are no substrates [Pseudomonas putida]
Metals and ions: Mn2+ [Pseudomonas fluorescens, Streptomyces griseus, Penicillium roqueforti, Iguania, Raja clavata]; Mn2+ (requires Mn2+, activation and reactivation of EDTA treated enzyme by MnSO4) [Pseudomonas putida]; Mn2+ (activated by) [Helix pomatia, Gallus sp.]
KM: 30 mM for 4-Guanidinobutyrate [Gallus sp.]; 32 mM for 4-Guanidinobutyrate (at pH 10) [Pseudomonas putida]; 41 mM for 4-Guanidinobutyrate (at pH 9) [Pseudomonas putida]; 46 mM for 4-Guanidinobutyrate (at pH 11) [Pseudomonas putida]; 163 mM for 6-Guanidinocaproate (at pH 10) [Pseudomonas putida]; 206 mM for 5-Guanidinovalerate (at pH 10) [Pseudomonas putida]
Specific activity: 64 µmol/min/mg (EDTA treated, 0.2 mM Co(NO3)2) [Pseudomonas putida]; 69 µmol/min/mg (EDTA treated) [Pseudomonas putida]; 79 µmol/min/mg (EDTA treated, 0.2 mM MnSO4) [Pseudomonas putida]; 158 µmol/min/mg (EDTA treated, 0.02 mM MnSO4) [Pseudomonas putida]; 198 µmol/min/mg (EDTA treated, 0.04 mM MnSO4) [Pseudomonas putida]; 209 µmol/min/mg (EDTA treated, 0.12 mM MnSO4) [Pseudomonas putida]; 290 µmol/min/mg (EDTA treated, 0.2 mM MnSO4) [Pseudomonas putida]; 303 µmol/min/mg (purified enzyme) [Pseudomonas putida]
Localisation: mitochondrion [Helix pomatia]
Source tissue: hepatopancreas [Helix pomatia]; kidney [Gallus sp.]; liver [Gallus sp., Iguania, Raja clavata]
Molecular weight: 178000 Da (gel filtration) [Pseudomonas putida]; 190000 Da (sucrose density gradient centrifugation) [Pseudomonas putida]; 252000 Da [Iguania]
pH optimum: 7.5-8.5 [Penicillium roqueforti]; 9.5 [Pseudomonas fluorescens, Pseudomonas putida, Streptomyces griseus, Helix pomatia, Penicillium roqueforti, Gallus sp., Iguania, Raja clavata]; 9.9 [Pseudomonas putida]; 10 [Pseudomonas putida]
pH range: 7-11 [Pseudomonas putida]
Temperature optimum: 40 °C [Penicillium roqueforti]; 50 °C [Pseudomonas putida]
Storage: -20°C stable to storage for at least 1 month [Pseudomonas putida]

Yorifuji, T.; Kato, M.; Kobayashi, T.; Ozaki, S.; Ueno, S. 4-Guanidinobutyrate amidinohydrolase from Pseudomonas sp. ATCC 14676: Purification to homogeneity and properties (1980), Agric. Biol. Chem., 44, 1127-1134.
Organisms: Flavobacterium sp., Pseudomonas fluorescens, Pseudomonas sp., Pseudomonas sp. ATCC 14676
Natural substrates and products: 4-Guanidinobutyrate + H2O -> 4-Aminobutyrate + urea [Pseudomonas fluorescens, Pseudomonas sp., Flavobacterium sp., Pseudomonas sp. ATCC 14676]
Substrates and products: 5-guanidinovalerate + H2O -> 5-aminopentanoate + urea [Pseudomonas fluorescens, Pseudomonas sp., Pseudomonas sp. ATCC 14676]; 6-guanidinocaproate + H2O -> 6-aminohexanoate + urea [Pseudomonas fluorescens, Pseudomonas sp., Pseudomonas sp. ATCC 14676]; guanidinoacetate, 3-guanidinopropionate, 3-guanidino-n-butyrate, taurocyamine, creatine, N-amidinoalanine, L-arginine, D-arginine, DL-N-acetyl-arginine, canavanine, agmatine, methylguanidine and guanylurea are no substrates [Pseudomonas sp., Pseudomonas sp. ATCC 14676]
Metals and ions: Ni2+ (slight activation) [Pseudomonas sp.]; Zn2+ (slight activation) [Pseudomonas sp.]
Inhibitors (-): 2-nitrobenzoic acid (slight inhibition) [Pseudomonas sp.]; EDTA [Pseudomonas sp.]; n-Butyrate (competitive inhibition) [Pseudomonas sp.]; N-ethylmaleimide (slight inhibition) [Pseudomonas sp.]; p-chloromercuribenzoate (reactivation by incubation with 2-mercaptoethanol) [Pseudomonas sp.]; propionate (competitive inhibition) [Pseudomonas sp.]
KM: 33 mM for 4-Guanidinobutyrate [Pseudomonas sp.]
Specific activity: 252 µmol/min/mg [Pseudomonas sp.]
Subunits: hexamer (6 * 33000-36000, SDS-PAGE) [Pseudomonas sp.]
Molecular weight: 180000-186000 Da (gel filtration, disc gel electrophoresis) [Pseudomonas sp.]; 185000 Da (disc gel electrophoresis) [Pseudomonas sp.]; 240000 Da [Flavobacterium sp.]
pH optimum: 10.2 [Pseudomonas sp.]
pH stability: 7.5-8.5 (most stable at, at pH higher than 9.0 or lower than 6.5 potassium phosphate 50 mM and sodium chloride 0.3 M yields a stabilizing effect at pH 7.5-10.0) [Pseudomonas sp.]
Thermal stability: 70 °C (rather heat stable, no detectable loss of activity up to) [Pseudomonas sp.]
Stability: relatively unstable in absence of Mn2+ [Pseudomonas sp.]

Campo, M.L.; Fuentes, J.M.; Soler, G. An arginine regulated gamma-guanidobutyrate ureahydrolase from tench liver (Tinca tinca L.) (1992), Arch. Int. Physiol. Biochim. Biophys., 100, 55-60.
Organisms: Gallus sp., Helix pomatia, Iguania, Penicillium roqueforti, Pseudomonas fluorescens, Streptomyces griseus, Pseudomonas putida, Raja clavata, Tinca tinca
Protein: chicken [Gallus sp.]; snail [Helix pomatia]; P2 (ATCC 25571) [Pseudomonas putida]; ray [Raja clavata]; teleostan fresh-water tench, autochtonous fish, L. [Tinca tinca]
Natural substrates and products: 4-Guanidinobutyrate + H2O -> 4-Aminobutyrate + urea [Pseudomonas fluorescens, Pseudomonas putida, Streptomyces griseus, Helix pomatia, Penicillium roqueforti, Gallus sp., Iguania, Raja clavata, Tinca tinca]
Substrates and products: 3-guanidopropionate + H2O -> ? [Tinca tinca]; 4-guanidopropionic acid + H2O -> 3-aminopropionate + urea [Tinca tinca]; arginine + H2O -> 2,5-diaminopentanoate + urea [Tinca tinca]; L-canavanine + H2O -> L-2-amino-4-(aminooxy)butanoic acid + urea [Tinca tinca]
Metals and ions: Mn2+ [Pseudomonas fluorescens, Pseudomonas putida, Streptomyces griseus, Helix pomatia, Penicillium roqueforti, Gallus sp., Iguania, Raja clavata]; Mn2+ (absolute requirement for its arginase activity) [Tinca tinca]
Inhibitors (-): Mn2+ (5 mM complete inhibition) [Tinca tinca]; Zn2+ (92% inhibition) [Tinca tinca]
KM: 45 mM for 4-guanidinobutyric acid (5 mM arginine added) [Tinca tinca]; 100-200 mM for L-arginine [Tinca tinca]; 230 mM for 4-guanidinobutyric acid [Tinca tinca]; 450 mM for 4-guanidopropionic acid [Tinca tinca]; 1670 mM for L-(+)-(S)-canavanine [Tinca tinca]
Source tissue: hepatopancreas [Helix pomatia]; liver [Gallus sp., Iguania, Raja clavata, Tinca tinca]
Subunits: hexamer (6 * 35000) [Tinca tinca]
Molecular weight: 35000 Da (6 * 35000) [Tinca tinca]; 170000 Da [Tinca tinca]
pH optimum: 9.5 [Pseudomonas fluorescens, Pseudomonas putida, Streptomyces griseus, Helix pomatia, Penicillium roqueforti, Gallus sp., Iguania, Raja clavata]
pH range: 4-11 [Tinca tinca]
Thermal stability: 45 °C (no variation up to, higher temperatures have negative effect) [Tinca tinca]
Storage: 4°C, quite stable, retains basically the same activity several weeks, temperatures below 0°C have negative effects [Tinca tinca]
Names used: tench liver isoenzyme II [Tinca tinca]

Yorifuji, T.; Shimizu, E.; Hirata, H.; Imada, K.; Katsumi, T.; Sawamura, S. Guanidinobutyrase for L-arginine degradation in Brevibacterium helvolum (1992), Biosci. Biotechnol. Biochem., 56, 773-777.
Organisms: Arthrobacter globiformis, Brevibacterium helvolum, Brevibacterium linens, Brevibacterium lipolyticum, Corynebacterium ammoniagenes, Corynebacterium stationis, Pimelobacter simplex, Pseudomonas fluorescens, Streptomyces griseus
Protein: IFO 12137 (ATCC 8010) [Arthrobacter globiformis]; IFO 12073 (ATCC 11822) [Brevibacterium helvolum]; IFO 12141 [Brevibacterium linens]; IFO 12678 [Brevibacterium lipolyticum]; IFO 12072 (ATCC 6872) [Corynebacterium ammoniagenes]; IFO 12144 [Corynebacterium stationis]; IFO 12069 (ATCC 6946) [Pimelobacter simplex]
Natural substrates and products: 4-Guanidinobutyrate + H2O -> 4-Aminobutyrate + urea [Pseudomonas fluorescens, Pimelobacter simplex, Brevibacterium linens, Arthrobacter globiformis, Streptomyces griseus, Brevibacterium helvolum, Corynebacterium ammoniagenes, Brevibacterium lipolyticum, Corynebacterium stationis]
Substrates and products: arginine + H2O -> 2,5-diaminopentanoate + urea (weak activity towards L- and D-arginine) [Brevibacterium helvolum]; L-canavanine + H2O -> L-2-amino-4-(aminooxy)butanoic acid + urea [Brevibacterium helvolum]; guanidinoacetate, L-guanidinosuccinate, 6-guanidinocaproate, 2-guanidinoethyl sulfate, 4-guanidinobutyramide, taurocyamine, creatine, methylguanidine, N-amidino-L-alanine and agmatine are inert as substrates [Brevibacterium helvolum]
Metals and ions: Zn2+ (firmly bound) [Brevibacterium helvolum]
Inhibitors (-): 2-mercaptoethanol [Brevibacterium helvolum]; 2-mercaptopropionate [Brevibacterium helvolum]; 3-mercaptoethylamine [Brevibacterium helvolum]; 3-Mercaptopropionate [Brevibacterium helvolum]; 5-Aminovalerate [Brevibacterium helvolum]; 6-aminocaproate [Brevibacterium helvolum]; agmatine [Brevibacterium helvolum]; mercaptoethylamine [Brevibacterium helvolum]; n-Butyrate [Brevibacterium helvolum]; n-valerate [Brevibacterium helvolum]; o-phenanthroline [Brevibacterium helvolum]; thioglycolate [Brevibacterium helvolum]
KM: 2.9 mM for 4-Guanidinobutyrate [Brevibacterium helvolum]; 71 mM for L-arginine [Brevibacterium helvolum]
Specific activity: 83.8 µmol/min/mg [Brevibacterium helvolum]
Subunits: dimer (2 * 65000, room temperature, SDS-PAGE, compactly associated subunits) [Brevibacterium helvolum]; tetramer (4 * 45000, SDS-PAGE) [Brevibacterium helvolum]
Molecular weight: 45000 Da (4 * 45000, SDS-PAGE) [Brevibacterium helvolum]; 65000 Da (2 * 65000, room temperature, SDS-PAGE, compactly associated subunits) [Brevibacterium helvolum]; 190000 Da (gel filtration) [Brevibacterium helvolum]; 194000 Da (gel filtration) [Brevibacterium helvolum]; 210000 Da (gel filtration, undenatured enzyme) [Brevibacterium helvolum]
pH optimum: 9 [Brevibacterium helvolum]
Thermal stability: 50 °C (residual activity after heating for 60 min 50% of the original activity) [Brevibacterium helvolum]

Yorifuji, T.; Kaneoke, M.; Okazaki, T.; Shimizu, E. Degradation of 2-ketoarginine by guanidinobutyrase in arginine aminotransferase pathway of Brevibacterium helvolum (1995), Biosci. Biotechnol. Biochem., 59, 512-513.
Organisms: Arthrobacter globiformis, Brevibacterium helvolum, Brevibacterium linens, Pimelobacter simplex, Streptomyces griseus
Protein: IFO 12137 (ATCC 8010) [Arthrobacter globiformis]; IFO 12073 (ATCC 11822) [Brevibacterium helvolum]
Natural substrates and products: 4-Guanidinobutyrate + H2O -> 4-Aminobutyrate + urea [Pimelobacter simplex, Brevibacterium linens, Arthrobacter globiformis, Streptomyces griseus, Brevibacterium helvolum]
Inhibitors (-): thioglycolate [Brevibacterium helvolum]
KM: 2.9 mM for 4-Guanidinobutyrate [Brevibacterium helvolum]
Specific activity: 13 µmol/min/mg [Brevibacterium helvolum]; 83.8 µmol/min/mg [Brevibacterium helvolum]

Arakawa, N.; Igarashi, M.; Kazuoka, T.; Oikawa, T.; Soda, K. D-arginase of Arthrobacter sp. KUJ 8602: characterization and its identity with Zn(2+)-guanidinobutyrase (2003), J. Biochem., 133, 33-42.
Organisms: Arthrobacter sp., Arthrobacter sp. KUJ 8602
Protein: gbh (Q8KZT5) (strain KUJ8602) [Arthrobacter sp., Arthrobacter sp. KUJ 8602]
Reaction and mechanism: 4-guanidinobutanoate + H2O = 4-aminobutanoate + urea (enzyme is identical with D-arginase, EC 3.5.3.10, substrate guanidino group binding sequence) [Arthrobacter sp.]
Substrates and products: 3-guanidinopropionate + H2O -> 3-aminopropanoate + urea [Arthrobacter sp.]; 4-Guanidinobutyrate + H2O -> 4-Aminobutyrate + urea (preferred substrate) [Arthrobacter sp., Arthrobacter sp. KUJ 8602]; D-arginine + H2O -> D-ornithine + urea [Arthrobacter sp.]; L-arginine + H2O -> L-ornithine + urea [Arthrobacter sp.]
Metals and ions: Co2+ (can substitute for Zn2+) [Arthrobacter sp.]; Mn2+ (can partially substitute for Zn2+) [Arthrobacter sp.]; Zn2+ (1 g-atom bound to 1 mol of subunit, dependent on, removal causes loss of activity) [Arthrobacter sp.]
Inhibitors (-): 1,10-phenanthroline (inactivation due to removal of bound Zn2+, reversible by Zn2+ and Co2+, and partially by Mn2+) [Arthrobacter sp.]; 5-Aminovalerate (competitive inhibition) [Arthrobacter sp.]; Mercaptoacetate (strong mixed-type inhibitor) [Arthrobacter sp.]; inhibition by thiol carboxylate, metal binding sequence [Arthrobacter sp.]
Specific activity: 8.71 µmol/min/mg (purified enzyme) [Arthrobacter sp.]
Localisation: soluble [Arthrobacter sp.]
Source tissue: culture-condition:L-arginine-grown cell [Arthrobacter sp.]; the cells can use D-arginine as sole carbon and nitrogen source [Arthrobacter sp.]
Subunits: hexamer (6 * 40000, SDS-PAGE) [Arthrobacter sp.]
Molecular weight: 40000 Da (6 * 40000, SDS-PAGE) [Arthrobacter sp.]; 232000 Da (gel filtration) [Arthrobacter sp.]
pH optimum: 9 (with substrate 4-guanidinobutyrate) [Arthrobacter sp.]; 9.5 (with substrate D-arginine) [Arthrobacter sp.]
Temperature optimum: 37 °C (assay at) [Arthrobacter sp.]
Cloning: DNA and amino acid sequence determination and analysis, subcloning in Escherichia coli [Arthrobacter sp.]
Purification: 113fold [Arthrobacter sp.]
Names used: 4-guanidinobutyrate amidinobutyrase [Arthrobacter sp.]; GBase [Arthrobacter sp.]; enzyme is identical with D-arginase, EC 3.5.3.10 [Arthrobacter sp.]; Zn2+-guanidinobutyrase [Arthrobacter sp.]

Nakada, Y.; Itoh, Y. Characterization and regulation of the gbuA gene, encoding guanidinobutyrase in the arginine dehydrogenase pathway of Pseudomonas aeruginosa PAO1 (2002), J. Bacteriol., 184, 3377-3384.
Organisms: Pseudomonas aeruginosa
Protein: PAO1
Natural substrates and products: 4-Guanidinobutyrate + H2O -> 4-Aminobutyrate + urea
Substrates and products: 4-Guanidinobutyrate + H2O -> 4-Aminobutyrate + urea (pH 9.5, 0.134 mM MnSO4, 37°C); no activity with arginine, agmatine, 3-guanidinopropionate and guanidinoacetate
KM: 49 mM for 4-Guanidinobutyrate (pH 9.5, 0.134 mM MnSO4, 37°C)
kcat: 1012 s-1 for 4-Guanidinobutyrate (pH 9.5, 0.134 mM MnSO4, 37°C)
Specific activity: 4.7 µmol/min/mg
Subunits: tetramer (4 * 34000, gel filtration, SDS-PAGE)
Molecular weight: 34000 Da (4 * 34000, gel filtration, SDS-PAGE); 34700 Da (monomer, calculated from amino acid sequence); 140000 Da (gel filtration)
pH optimum: 9.5
Cloning: expression in Escherichia coli
Names used: GBase; guanidinobutyrase

Nakada, Y.; Itoh, Y. Pseudomonas aeruginosa PAO1 genes for 3-guanidinopropionate and 4-guanidinobutyrate utilization may be derived from a common ancestor (2005), Microbiology, 151, 4055-4062.
Organisms: Pseudomonas aeruginosa
Protein: PAO1
Natural substrates and products: 4-Guanidinobutyrate + H2O -> 4-Aminobutyrate + urea
Substrates and products: 4-Guanidinobutyrate + H2O -> 4-Aminobutyrate + urea (ph 9.5)
Names used: guanidinobutyrase

Lee, S.J.; Kim, d.o..J.; Kim, H.S.; Lee, B.I.; Yoon, H.J.; Yoon, J.Y.; Kim, K.H.; Jang, J.Y.; Im, H.N.; An, D.R.; Song, J.S.; Kim, H.J.; Suh, S.W. Crystal structures of Pseudomonas aeruginosa guanidinobutyrase and guanidinopropionase, members of the ureohydrolase superfamily (2011), J. Struct. Biol., 175, 329-338.
Organisms: Pseudomonas aeruginosa
Substrates and products: 4-Guanidinobutyrate + H2O -> 4-Aminobutyrate + urea (enzyme shows no activity towards 3-guanidinopropionate)
KM: 10.7 mM for 4-Guanidinobutyrate (pH 7.9, 30°C, wild-type)
kcat: 94.7 s-1 for 4-Guanidinobutyrate (pH 7.9, 30°C, wild-type)
Variants: M161Y (mutant showed no detectable enzymatic activity against guanidium compounds)
pH optimum: 7.9 (assay at)
Temperature optimum: 30 °C (assay at)
Crystal structure: crystal structures of Pseudomonas aeruginosa guanidinobutyrase (GbuA) and guanidinopropionase (GpuA) are determined. Although GbuA and GpuA share a common structural fold of the typical ureohydrolase superfamily, they exhibit significant variations in two active site loops
Names used: GbuA; guanidinobutyrase

Romagnoli, G.; Verhoeven, M.D.; Mans, R.; Fleury Rey, Y.; Bel-Rhlid, R.; van den Broek, M.; Seifar, R.M.; Ten Pierick, A.; Thompson, M.; Mueller, V.; Wahl, S.A.; Pronk, J.T.; Daran, J.M. An alternative, arginase-independent pathway for arginine metabolism in Kluyveromyces lactis involves guanidinobutyrase as a key enzyme (2014), Mol. Microbiol., 93, 369-389.
Organisms: Kluyveromyces lactis, Kluyveromyces lactis IMS0367, no activity in Kluyveromyces lactis strain GG1632
Natural substrates and products: 4-guanidinobutanoate + H2O -> 4-aminobutanoate + urea [Kluyveromyces lactis, Kluyveromyces lactis IMS0367]
Cloning: expressed in Saccharomyces cerevisiae [Kluyveromyces lactis, no activity in Kluyveromyces lactis strain GG1632]
Names used: GBU1 [Kluyveromyces lactis]; guanidinobutyrase [Kluyveromyces lactis]

Kumar, S.; Saragadam, T.; Punekar, N.S. Novel route for agmatine catabolism in Aspergillus niger involves 4-guanidinobutyrase (2015), Appl. Environ. Microbiol., 81, 5593-5603 .
Organisms: Aspergillus niger, Aspergillus niger NCIM 565
Protein: W8R465 [Aspergillus niger, Aspergillus niger NCIM 565]
Natural substrates and products: 4-guanidinobutanoate + H2O -> 4-aminobutanoate + urea [Aspergillus niger, Aspergillus niger NCIM 565]
Function: metabolism (the enzyme is involved in agmatine catabolism in Aspergillus niger) [Aspergillus niger]
Source tissue: mycelium [Aspergillus niger]
Names used: 4-guanidinobutyrase [Aspergillus niger]; GBase [Aspergillus niger]

Jagmann, N.; Bleicher, V.; Busche, T.; Kalinowski, J.; Philipp, B. The guanidinobutyrase GbuA is essential for the alkylquinolone-regulated pyocyanin production during parasitic growth of Pseudomonas aeruginosa in co-culture with Aeromonas hydrophila (2016), Environ. Microbiol., 18, 3550-3564 .
Organisms: Pseudomonas aeruginosa
Protein: gbuA (Q9I3S3)
Function: metabolism (the guanidinobutyrase GbuA is essential for the alkylquinolone-regulated pyocyanin production during parasitic growth of Pseudomonas aeruginosa in co-culture with Aeromonas hydrophila)
Names used: GbuA

Saragadam, T.; Kumar, S.; Punekar, N.S. Characterization of 4-guanidinobutyrase from Aspergillus niger (2019), Microbiology, 165, 396-410 .
Organisms: Aspergillus niger, Aspergillus niger NCIM 565
Natural substrates and products: 4-guanidinobutanoate + H2O -> 4-aminobutanoate + urea [Aspergillus niger, Aspergillus niger NCIM 565]
Substrates and products: 3-guanidinopropionate + H2O -> 3-aminopropionate + urea (the enzyme acts 25times more efficiently on 4-guanidinobutyrate than on 3-guanidinopropionic acid) [Aspergillus niger, Aspergillus niger NCIM 565]; 4-guanidinobutanoate + H2O -> 4-aminobutanoate + urea (the enzyme acts 25times more efficiently on 4-guanidinobutyrate than on 3-guanidinopropionic acid) [Aspergillus niger, Aspergillus niger NCIM 565]; other guanidinium compounds, namely L-arginine, agmatine, 2-guanidinoacetic acid, D-arginine and L-homoarginine, are not substrates for this enzyme [Aspergillus niger, Aspergillus niger NCIM 565]
Metals and ions: Zn2+ (associated with Zn2+ ions) [Aspergillus niger]
Inhibitors (-): 1,10-phenanthroline [Aspergillus niger]; EDTA [Aspergillus niger]
KM: 2.7 mM for 4-Guanidinobutanoate (pH 7.5, 37°C) [Aspergillus niger]; 53.7 mM for 3-guanidinopropionate (pH 7.5, 37°C) [Aspergillus niger]
Specific activity: 68 µmol/min/mg (pH 7.5, 37°C) [Aspergillus niger]
Function: metabolism (the enzyme is involved in agmatine catabolism. While 4-guanidinobutanoate is an efficient nitrogen source, Aspergillus niger grows very poorly on 3-guanidinopropionate) [Aspergillus niger]
Expression: up-regulated (the enzyme is strictly inducible by agmatine or 4-guanidinobutanoate) [Aspergillus niger]
Subunits: homohexamer (6 * 50400, SDS-PAGE) [Aspergillus niger]
Molecular weight: 336000 Da (gel filtration) [Aspergillus niger]
pH optimum: 7.5 [Aspergillus niger]
Cloning: expression in Escherichia coli BL21 (DE3) [Aspergillus niger]
Names used: GBase [Aspergillus niger]